CDP-diacylglycerol biosynthesis in Limnanthes douglasii (Douglas' meadowfoam)

Class: Phospholipid metabolism

Sub-pathway: CDP-diacylglycerol from sn-glycerol 3-phosphate
Step 2 of 3: 1-acyl-sn-glycerol-3-phosphate acyltransferase, gene PLSC, UniProt Q42870, EC 2.3.1.51
  a 1-acyl-sn-glycero-3-phosphate + an acyl-CoA = a 1,2-diacyl-sn-glycero-3-phosphate + CoA [RHEA:19709]
  Location: Membrane; Multi-pass membrane protein
